MNXR205832: reaction in the MetaNetX namespace

Reaction: Isolecyl-Tryptophanyl-Tyrosine (MNXM1560629) + 2 H2O (WATER) = L-isoleucine (MNXM728337) + L-tryptophan (MNXM741553) + L-tyrosine (MNXM76)
Mass and charge balanced.
Compounds:
- Isolecyl-Tryptophanyl-Tyrosine (MNXM1560629; vmhM:iletrptyr), C26H32N4O5, charge 0, SMILES CCC(C)C(N)C(O)=NC(CC1=CNC2=CC=CC=C12)C(O)=NC(CC1=CC=C(O)C=C1)C(=O)O
- H2O (WATER; mnx:WATER), H2O, charge 0, SMILES [H]O[H]
- L-isoleucine (MNXM728337; chebi:58045), C6H13NO2, charge 0, SMILES CC[C@H](C)[C@H]([NH3+])C(=O)[O-]
- L-tryptophan (MNXM741553; chebi:57912), C11H12N2O2, charge 0, SMILES [NH3+][C@@H](CC1=CNC2=C1C=CC=C2)C(=O)[O-]
- L-tyrosine (MNXM76; chebi:58315), C9H11NO3, charge 0, SMILES [NH3+][C@@H](CC1=CC=C(O)C=C1)C(=O)[O-]

The same reaction in each source database:
- VMH ILETRPTYRr: 2 Water + Isolecyl-Tryptophanyl-Tyrosine => L-tyrosine + L-isoleucine + L-tryptophan
